SCN8A (Homo sapiens): relations recorded in Comparative Toxicogenomics Database
This database curates links between chemicals and genes. Its gene-to-gene pairs are inferred by rule, often only because both genes are linked to the same chemical, so the cited papers may not show a direct effect.

SCN8A has its expression controlled by INS [PMID 28628672]; NOG [PMID 27188386]; TGFB1 [PMID 30165855].
SCN8A has its state changed by AQP7 [PMID 11972053, 32406909]; AQP9 [PMID 11972053, 19341753, 32406909]; AS3MT [PMID 28537708, 32406909]; CTSL [PMID 23968587, 32406909]; GSTO1 [PMID 16930657, 32406909]; PNP [PMID 12928150, 19248796, 32406909]; SLCO1B1 [PMID 16479312, 32406909].
SCN8A is affected by 17beta-estradiol [PMID 30165855]; 3-isobutyl-1-methyl-7H-xanthine [PMID 28628672]; CGP 52608 [PMID 28238834]; Copper [PMID 20971185]; S-(1,2-dichlorovinyl)-L-cysteine [PMID 35811015]; aflatoxin B1 [PMID 27153756]; all-trans-retinoic acid [PMID 23724009, 23830798]; arsenite(3-) [PMID 32406909]; benzo[a]pyrene [PMID 27901495]; bisphenol A [PMID 28628672]; bisphenol F [PMID 28628672]; cannabidiol [PMID 30219789]; deltamethrin [PMID 26708501, 32387285]; dexamethasone [PMID 28628672]; dorsomorphin [PMID 27188386]; genistein [PMID 16705744]; indometacin [PMID 28628672]; lipopolysaccharide [PMID 35811015]; melphalan [PMID 22363485]; p-chloromercuribenzoic acid [PMID 26272509, 27188386]; prothioconazole [PMID 35048155]; sodium arsenite [PMID 28589171]; sunitinib [PMID 31533062]; valproic acid [PMID 29154799].
SCN8A is in a complex with G3BP1; RORA.